Target: IBSP
Organism: Homo sapiens
Identifier: P21815
Protein name: Integrin-binding sialoprotein

Regulation collected from pathway and interaction resources:
- RUNX2 (Runt-related transcription factor 2) activates (majority of sources) or inhibits IBSP [DoRothEA-A, ExTRI, GEREDB, HTRI, HTRIdb, NTNU.Curated, Pavlidis2021, TRRUST, DoRothEA confidence A; PMID 10027904, 11283267, 12750290, 14667142, 16000302, 17352650, 17956871, 18459139, 19324883, 20947160, 22492284, 23485603]
- FOSB+JUN complex induces transcription of IBSP [ExTRI, GEREDB, NTNU.Curated, TFactS, TRRUST; PMID 18088579, 22492284, 23485603, 8837013, 9084640]
- FOSB+JUNB complex induces transcription of IBSP [ExTRI, GEREDB, NTNU.Curated, TFactS, TRRUST; PMID 18088579, 22492284, 23485603, 8837013, 9084640]
- FOSB+JUND complex induces transcription of IBSP [ExTRI, GEREDB, NTNU.Curated, TFactS, TRRUST; PMID 18088579, 22492284, 23485603, 8837013, 9084640]
- FOSL1+JUN complex induces transcription of IBSP [ExTRI, GEREDB, NTNU.Curated, TFactS, TRRUST; PMID 18088579, 22492284, 23485603, 8837013, 9084640]
- FOSL1+JUNB complex induces transcription of IBSP [ExTRI, GEREDB, NTNU.Curated, TFactS, TRRUST; PMID 18088579, 22492284, 23485603, 8837013, 9084640]
- FOSL1+JUND complex induces transcription of IBSP [ExTRI, GEREDB, NTNU.Curated, TFactS, TRRUST; PMID 18088579, 22492284, 23485603, 8837013, 9084640]
- FOSL2+JUN complex induces transcription of IBSP [ExTRI, GEREDB, NTNU.Curated, TFactS, TRRUST; PMID 18088579, 22492284, 23485603, 8837013, 9084640]
- FOSL2+JUNB complex induces transcription of IBSP [ExTRI, GEREDB, NTNU.Curated, TFactS, TRRUST; PMID 18088579, 22492284, 23485603, 8837013, 9084640]
- FOSL2+JUND complex induces transcription of IBSP [ExTRI, GEREDB, NTNU.Curated, TFactS, TRRUST; PMID 18088579, 22492284, 23485603, 8837013, 9084640]
- FOS+JUN complex induces transcription of IBSP [ExTRI, GEREDB, NTNU.Curated, TFactS, TRRUST; PMID 18088579, 22492284, 23485603, 8837013, 9084640]
- FOS+JUNB complex induces transcription of IBSP [ExTRI, GEREDB, NTNU.Curated, TFactS, TRRUST; PMID 18088579, 22492284, 23485603, 8837013, 9084640]
- FOS+JUND complex induces transcription of IBSP [ExTRI, GEREDB, NTNU.Curated, TFactS, TRRUST; PMID 18088579, 22492284, 23485603, 8837013, 9084640]
- JUN complex induces transcription of IBSP [ExTRI, GEREDB, NTNU.Curated, TFactS, TRRUST; PMID 18088579, 22492284, 23485603, 8837013, 9084640]
- JUNB complex induces transcription of IBSP [ExTRI, GEREDB, NTNU.Curated, TFactS, TRRUST; PMID 18088579, 22492284, 23485603, 8837013, 9084640]
- JUNB+JUND complex induces transcription of IBSP [ExTRI, GEREDB, NTNU.Curated, TFactS, TRRUST; PMID 18088579, 22492284, 23485603, 8837013, 9084640]
- JUND complex induces transcription of IBSP [ExTRI, GEREDB, NTNU.Curated, TFactS, TRRUST; PMID 18088579, 22492284, 23485603, 8837013, 9084640]
- JUN+JUNB complex induces transcription of IBSP [ExTRI, GEREDB, NTNU.Curated, TFactS, TRRUST; PMID 18088579, 22492284, 23485603, 8837013, 9084640]
- JUN+JUND complex induces transcription of IBSP [ExTRI, GEREDB, NTNU.Curated, TFactS, TRRUST; PMID 18088579, 22492284, 23485603, 8837013, 9084640]
- DLX5 (Homeobox protein DLX-5) induces transcription of IBSP [GEREDB, NTNU.Curated, Pavlidis2021, TRRUST, DoRothEA confidence D; PMID 16000302, 16949358, 22492284, 23485603]
- JUN (Transcription factor Jun) represses transcription of IBSP [ExTRI, GEREDB, NTNU.Curated, TFactS, TRRUST, DoRothEA confidence D; PMID 16087680, 23485603, 8837013, 9084640]
- CREB1 (Cyclic AMP-responsive element-binding protein 1) induces transcription of IBSP [ExTRI, GEREDB, NTNU.Curated, TRRUST; PMID 18088579, 22492284, 23485603]
- FOSL2 (Fos-related antigen 2) induces transcription of IBSP [NTNU.Curated, TRRUST, DoRothEA confidence D; PMID 18088579, 22492284, 23485603]
- FOS (Protein c-Fos) induces transcription of IBSP [GEREDB, NTNU.Curated; PMID 22492284, 8837013]
- JUND (Transcription factor JunD) induces transcription of IBSP [ExTRI, NTNU.Curated; PMID 18088579, 22492284]
- MSX2 (Homeobox protein MSX-2) induces transcription of IBSP [ExTRI, NTNU.Curated, TRRUST, DoRothEA confidence D; PMID 12750290, 23485603]
- SMAD1 (SMAD family member 1) induces transcription of IBSP [NTNU.Curated, TRRUST, DoRothEA confidence D; PMID 22492284, 23485603]
- ESRRG (Estrogen-related receptor gamma) represses transcription of IBSP [ExTRI, GEREDB, NTNU.Curated; PMID 19324883]
- ETS2 (Protein C-ets-2) induces transcription of IBSP [SIGNOR; PMID 11175361]
- MEF2C (Myocyte-specific enhancer factor 2C) induces transcription of IBSP [Pavlidis2021; PMID 21652706]
- PBX1 (Pre-B-cell leukemia transcription factor 1) represses transcription of IBSP [Pavlidis2021; PMID 21597276]
- hsa-miR-92a-3p targets the mRNA of IBSP [miRTarBase; PMID 33717654]
- Binding partners, no direction known: EGR1 [KEGG]; ZNF225 [KEGG]

Intercellular roles and location: adhesion, ecm, extracellular, matrix adhesion, secreted